Molecular Mechanisms of Rare Anti-Tumor Immune Response by SARS-CoV-2 in Isolated Cases of Lymphomas
Potential Molecular Mechanisms of Rare Anti-Tumor Immune Response by SARS-CoV-2 in Isolated Cases of Lymphomas. Debmalya Barh, et al. Viruses. 2021 Oct;13(10):1927. PMC8539762, F7

Proposed overall mechanisms of SARS-CoV-2 induced anti-tumor immune response in lymphoma. The SARS-CoV-2 Spike-RBD probably binds to CD15, CD27, CD45, and CD152 and may directly inhibit cell proliferation. Alternately, after binding to these CDs, SARS-CoV-2 may internalize into host cHL or FL cells. After entry into cancer cells, the M and ORF3a proteins block GCP2 –GCP3-TUBG1 interactions and thereby inhibit MT nucleation leading to cell-cycle arrest or cell death. Additionally, the SARS-CoV-2 Spike protein may also interact with PD-1 to block PD-1 signaling, leading to cell-cycle arrest or cell death. The SARS-CoV-2 Mpro, Spike, NSP7, and NSP10 were also found to potentially interact with the TRADD binding motif of the EBV oncogenic LMP-1 protein. This interaction may also lead to the regulation of the NF-kB oncogenic signaling pathway in cHL or FL. The Figure is developed by BioRender (www.biorender.com, accessed on 24 September 2021).

Candidate Homo sapiens genes, from OCR of the figure and alias matching: TUBG1
